Pseudoxanthoma Elasticum, Incomplete
Organism: Homo sapiens
Source: DisGeNet, disease

Members (3):
ABCC6, XYLT1, XYLT2